Tomatidine-targeted genes-related part of the top five shared KEGG pathways
Tomatidine Alleviates Osteoporosis by Downregulation of p53. Tao Yu, et al. Med Sci Monit. 2020;26:e923996-1-e923996-9. PMC7191956, F5

Tomatidine-targeted genes-related part of the top five shared KEGG pathways. (A) Tomatidine-targeted genes-related part of the chronic myeloid leukemia pathway. p53 signaling pathway was involved in the process, resulting in proliferation, increased survival, and genomic instability. (B) Tomatidine-targeted genes-related part of the B cell receptor signaling pathway, resulting in B cell ontogeny, autoimmunity, anergy, immuno response, Ig production, and GC formation. (C) Tomatidine-targeted genes-related part of the pathway in cancer. p53 signaling pathway was involved in the process, resulting in proliferation, sustained angiogenesis and evading apoptosis. (D) Tomatidine-targeted genes-related part of the bladder cancer pathway. p53 and MAPK signaling pathways are involved in the process, resulting in G1/S progression. (E) Tomatidine-targeted genes-related part of the progesterone-mediated oocyte maturation pathway. MAPK signaling pathway was involved in the process, resulting in metaphase II arrest.

Candidate Homo sapiens genes, from OCR of the figure and alias matching: MAP2, MAP2K1, FOS, RPS6KA2, RPS6KA3, RPS6KA1, BOLL
